Dronabinol
Sus scrofa, Comparative Toxicogenomics Database, MeSH D013759

Effects on cell and tissue processes:
- Dronabinol results in decreased cytochrome-c oxidase activity, in Brain, Mitochondria (PMID 25195527)
- Dronabinol promotes the reaction [AM 251 results in decreased NADH dehydrogenase (ubiquinone) activity], in Brain, Mitochondria (PMID 25195527)
- Dronabinol results in decreased NADH dehydrogenase (ubiquinone) activity, in Brain, Mitochondria (PMID 25195527)
- Dronabinol promotes the reaction [AM 251 results in decreased succinate dehydrogenase (ubiquinone) activity], in Brain, Mitochondria (PMID 25195527)
- Dronabinol results in decreased succinate dehydrogenase (ubiquinone) activity, in Brain, Mitochondria (PMID 25195527)
